Ligand: Loteprednol
Organism: Homo sapiens

Receptors in cell-cell communication lists:
- NR3C1 (Glucocorticoid receptor): listed by MetaLinksDB; metabolite binding; score 800; metabolite activation